Reaction class: C1b-C1c:*-O1a:C1c+C5a-C1c+C1c; C5a-C1c:O5a+*-*+N1a:C1b+C6a-C1c+C6a; O5a-O1a:C5a+*-*+C1c:*-*
KEGG reaction class RC00544 (atom-type changes at the reaction centre, the different atoms and the matched atoms)

[Substrate-product pairs]
- 2-Dehydro-3-deoxy-D-gluconate / 2-Amino-2-deoxy-D-gluconate
- 2-Dehydro-3-deoxy-6-phospho-D-gluconate / D-Glucosaminate-6-phosphate

[Reactions]
- 2-Amino-2-deoxy-D-gluconate <=> 2-Dehydro-3-deoxy-D-gluconate + Ammonia (R01544)
- D-Glucosaminate-6-phosphate <=> 2-Dehydro-3-deoxy-6-phospho-D-gluconate + Ammonia (R10408)

[Pathways]
- Pentose phosphate pathway (rn00030)
- Metabolic pathways (rn01100)
- Microbial metabolism in diverse environments (rn01120)

[Orthologs]
- D-glucosaminate-6-phosphate ammonia-lyase [EC:4.3.1.29] (K17468)
- glucosaminate ammonia-lyase [EC:4.3.1.9] (K22345)
